Organism: Mus musculus
Source: PhosphoSitePlus regulatory sites

Modified sites with a known effect (1):
- S297 phosphorylation: GTPVHCPsPIRVHTV | function: protein degradation | process: neural plasticity | PMID 31955914

Protein: Bag3 (BCL2-associated athanogene 3)
Protein type: Apoptosis; Chaperone
UniProt: Q9JLV1
